GW-5823
Type: synthetic organic

Targets:
1. CCK1 receptor [CCKAR] (agonist, full agonist, selective; pIC50 7.6; human; PMID 9276016)
2. CCK2 receptor [CCKBR] (antagonist; pIC50 6.0; human; PMID 9276016)